Sphingomyelins
Canis lupus familiaris, Comparative Toxicogenomics Database, MeSH D013109

Effects on cell and tissue processes:
- [RV 538 results in decreased glycosphingolipid biosynthetic process] which results in increased abundance of Sphingomyelins, in Madin Darby Canine Kidney Cells (PMID 8086032)
